Pathway figure: Fitness of Isogenic Colony Morphology Variants of Pseudomonas aeruginosa in Murine Airway Infection
Paper: Fitness of Isogenic Colony Morphology Variants of Pseudomonas aeruginosa in Murine Airway Infection. Elza Rakhimova, et al. PLoS One. 2008;3(2):e1685. PMC2246019, F8
Possible Homo sapiens genes, matched automatically to the figure's text: RASA1, UBR5, MAP4K3

Caption: An Edd knock-out is typically not able to grow on glucose as sole carbon source underpinning the dominant role of the Entner Douderoff pathway for sugar catabolism in P. aeruginosa. Carbohydrates are on the other hand no major preferred nutrients for P. aeruginosa and knock outs in the central carbohydrate pathways do not appear as auxotrophic organisms, albeit they are compromised in their metabolic capacity and grow more slowly than the wild type. Consistent with the subordinate role of sugars as carbon source, the genes of sugar dissimilation are only weakly or moderately expressed (source: transcriptome data of strains PAO1, LES400, LES431 and TBCF10839 , ). Enzyme abbreviations: Ald, aldolase; Edd, 6-phosphogluconate dehydratase; GapA, glyceraldehyde-3-phosphate dehydrogenase; Glk, glucokinase; GlnK, gluconokinase; KdpA, 2-keto-3-deoxy-6-phosphogluconate aldolase; Kgk, 2-ketogluconate kinase; Pgi, phosphoglucoisomerase; Zwf, glucose 6-phosphate dehydrogenase.
